Protein C-terminal S-farnesyl-L-cysteine (cpd12562) in ModelSEED biochemistry

formula C22H35N3O4R2S, charge 0, mass 438.0

KEGG C04506

Formed in:
- H2O + S-Farnesyl protein <=> Peptide + Protein C-terminal S-farnesyl-L-cysteine (rxn16686, EC 3.4.22.-, 3.4.24.84)
- Protein C-terminal S-farnesyl-L-cysteine [inside] <=> Protein C-terminal S-farnesyl-L-cysteine [outside] (rxn32217)
Consumed in:
- S-Adenosyl-L-methionine + Protein C-terminal S-farnesyl-L-cysteine <=> S-Adenosyl-homocysteine + Protein C-terminal S-farnesyl-L-cysteine methyl ester (rxn06710, EC 2.1.1.100)
- H+ + Methanol + Protein C-terminal S-farnesyl-L-cysteine <=> H2O + Protein C-terminal S-farnesyl-L-cysteine methyl ester (rxn16687, EC 3.1.1.-)